PHOSPHO-BASS (cpd29494) in ModelSEED biochemistry

Formed in:
- ATP + BASS-MONOMER <=> ADP + PHOSPHO-BASS (rxn27734)
Consumed in:
- BASR-MONOMER + PHOSPHO-BASS <=> BASS-MONOMER + PHOSPHO-BASR (rxn27733)